Regulon: pchR regulon
Species: Pseudomonas aeruginosa PAO1
Database: Abasy Atlas
Regulator gene: PA4227, transcriptional regulator PchR

Targets (49):
- PA3836, hypothetical protein: strong evidence
- PA3835, hypothetical protein: strong evidence
- PA5088, hypothetical protein: strong evidence
- PA3691, hypothetical protein: strong evidence
- PA0042, hypothetical protein: strong evidence
- PA5087, hypothetical protein: strong evidence
- PA4139, hypothetical protein: strong evidence
- dusA (PA2795), tRNA-dihydrouridine synthase A: strong evidence
- PA3327, non-ribosomal peptide synthetase: strong evidence
- PA3520, hypothetical protein: strong evidence
- rsmY (PA0527.1), regulatory RNA RsmY: strong evidence
- wbpG (PA3150), LPS biosynthesis protein WbpG: strong evidence
- phzD1 (PA4213), phenazine biosynthesis protein PhzD: strong evidence
- wbpH (PA3149), glycosyltransferase WbpH: strong evidence
- wzz (PA3160), O-antigen chain length regulator: strong evidence
- hisF2 (PA3151), imidazole glycerol phosphate synthase subunit HisF: strong evidence
- wbpM (PA3141), nucleotide sugar epimerase/dehydratase WbpM: strong evidence
- phzF2 (PA4215), phenazine biosynthesis protein: strong evidence
- phzB1 (PA4211), phenazine biosynthesis protein: strong evidence
- PA2698, hydrolase: strong evidence
- hisH2 (PA3152), imidazole glycerol phosphate synthase subunit HisH: strong evidence
- phzE1 (PA4214), phenazine biosynthesis protein PhzE: strong evidence
- acpP1 (PA2966), acyl carrier protein: strong evidence
- phzH (PA0051), phenazine-modifying protein: strong evidence
- PA3044, two-component sensor: strong evidence
- PA3045, two-component response regulator: strong evidence
- PA0041a, transposase: strong evidence
- PA3866, pyocin protein: strong evidence
- PA0643, hypothetical protein: strong evidence
- rpoC (PA4269), DNA-directed RNA polymerase subunit beta': strong evidence
- phzA1 (PA4210), phenazine biosynthesis protein: strong evidence
- PA4080, response regulator: strong evidence
- PA4087, hypothetical protein: strong evidence
- PA3290, hypothetical protein: strong evidence
- algD (PA3540), GDP-mannose 6-dehydrogenase AlgD: strong evidence
- bfrB (PA3531), bacterioferritin: strong evidence
- fimV (PA3115), Motility protein FimV: strong evidence
- phzG1 (PA4216), pyridoxamine 5'-phosphate oxidase: strong evidence
- PA0986, hypothetical protein: strong evidence
- PA2667, hypothetical protein: strong evidence
- phzC1 (PA4212), phenazine biosynthesis protein PhzC: strong evidence
- PA1372, hypothetical protein: strong evidence
- PA5232, hypothetical protein: strong evidence
- PA0981, hypothetical protein: strong evidence
- arcD (PA5170), arginine/ornithine antiporter: strong evidence
- PA3190, sugar ABC transporter substrate-binding protein: strong evidence
- PA0499, pili assembly chaperone: strong evidence
- PA0984, colicin immunity protein: strong evidence
- arnB (PA3552), UDP-4-amino-4-deoxy-L-arabinose--oxoglutarate aminotransferase: strong evidence
